Pathway: L-lysine biosynthesis via DAP pathway
Organism: Chromobacterium violaceum (strain ATCC 12472 / DSM 30191 / JCM 1249 / CCUG 213 / NBRC 12614 / NCIMB 9131 / NCTC 9757 / MK)

Class: Amino-acid biosynthesis

Sub-pathway: (S)-tetrahydrodipicolinate from L-aspartate
Step 4 of 4: 4-hydroxy-tetrahydrodipicolinate reductase, gene dapB (CV_1795), UniProt Q7NX34, EC 1.17.1.8
  (S)-2,3,4,5-tetrahydrodipicolinate + NAD(+) + H2O = (2S,4S)-4-hydroxy-2,3,4,5-tetrahydrodipicolinate + NADH + H(+) [RHEA:35323]
  (S)-2,3,4,5-tetrahydrodipicolinate + NADP(+) + H2O = (2S,4S)-4-hydroxy-2,3,4,5-tetrahydrodipicolinate + NADPH + H(+) [RHEA:35331]
  Location: Cytoplasm
  Function: Catalyzes the conversion of 4-hydroxy-tetrahydrodipicolinate (HTPA) to tetrahydrodipicolinate.
  Evidence for the pathway: by sequence model

Sub-pathway: LL-2,6-diaminopimelate from (S)-tetrahydrodipicolinate (succinylase route)
Step 1 of 3: 2,3,4,5-tetrahydropyridine-2,6-dicarboxylate N-succinyltransferase, gene dapD (CV_0450), UniProt Q7P0W5, EC 2.3.1.117
  (S)-2,3,4,5-tetrahydrodipicolinate + succinyl-CoA + H2O = (S)-2-succinylamino-6-oxoheptanedioate + CoA [RHEA:17325]
  Location: Cytoplasm
  Evidence for the pathway: by sequence model
Step 3 of 3: Succinyl-diaminopimelate desuccinylase, gene dapE (CV_1456), UniProt Q7NY19, EC 3.5.1.18
  N-succinyl-(2S,6S)-2,6-diaminopimelate + H2O = (2S,6S)-2,6-diaminopimelate + succinate [RHEA:22608]
  Cofactors: Zn(2+), Co(2+)
  Evidence for the pathway: by sequence model

Sub-pathway: DL-2,6-diaminopimelate from LL-2,6-diaminopimelate
Step 1 of 1: Diaminopimelate epimerase, gene dapF (CV_2528), UniProt Q7NV18, EC 5.1.1.7
  (2S,6S)-2,6-diaminopimelate = meso-2,6-diaminopimelate [RHEA:15393]
  Location: Cytoplasm
  Function: Catalyzes the stereoinversion of LL-2,6-diaminopimelate (L,L-DAP) to meso-diaminopimelate (meso-DAP), a precursor of L-lysine and an essential component of the bacterial peptidoglycan.
  Evidence for the pathway: by sequence model
